Reactions and enzymes of one metabolic pathway
1. S-sulfanylglutathione + reduced two electron carrier = bisorganyltrisulfane + hydrogen sulfide + oxidized electron carrier
   enzyme: no enzyme assigned
   note: natural substrates, generic
   ids: MetaCyc RXN-10851
2. glutathione + intracellular S0 = S-sulfanylglutathione
   enzyme:  (EC SPONTANEOUS)
   note: Elemental sulfur reacts non-enzymatically with glutathione, to form glutathionepolysulfanes with the general formula GS(n)H (with n>1), and predominantly persulfides (GSSH). The resulting glutathionepolysulfanes are the true substrates for |FRAME:RXN-13161 "EC 1.13.11.18, glutathione-dependent sulfur dioxygenase"| |CITS: [12855721]|.; natural substrates
   ids: MetaCyc RXN-8174
Gene names in square brackets are Swiss-Prot proteins with that EC number.

Pathway: superpathway of sulfide oxidation (Acidithiobacillus ferrooxidans) (MetaCyc pathway; reactions matched in BKMS-react)